# Eta subfamily
Class: enzyme

Members:
1. protein kinase C epsilon: PRKCE (protein kinase C epsilon)
2. protein kinase C eta: PRKCH (protein kinase C eta)